Organism: Yersinia pestis bv. Antiqua (strain Antiqua)

Sub-pathway: D-glyceraldehyde 3-phosphate and acetaldehyde from 2-deoxy-alpha-D-ribose 1-phosphate
Step 1 of 2: Phosphopentomutase, gene deoB (YPA_3845), UniProt Q1C165, EC 5.4.2.7
  2-deoxy-alpha-D-ribose 1-phosphate = 2-deoxy-D-ribose 5-phosphate [RHEA:27658]
  alpha-D-ribose 1-phosphate = D-ribose 5-phosphate [RHEA:18793]
  Cofactors: Mn(2+)
  Location: Cytoplasm
  Function: Isomerase that catalyzes the conversion of deoxy-ribose 1-phosphate (dRib-1-P) and ribose 1-phosphate (Rib-1-P) to deoxy-ribose 5-phosphate (dRib-5-P) and ribose 5-phosphate (Rib-5-P), respectively.
  Evidence for the pathway: by sequence model
Step 2 of 2: Deoxyribose-phosphate aldolase, gene deoC (YPA_0614), UniProt Q1CAE0, EC 4.1.2.4
  2-deoxy-D-ribose 5-phosphate = D-glyceraldehyde 3-phosphate + acetaldehyde [RHEA:12821]
  Location: Cytoplasm
  Function: Catalyzes a reversible aldol reaction between acetaldehyde and D-glyceraldehyde 3-phosphate to generate 2-deoxy-D-ribose 5-phosphate.
  Evidence for the pathway: by sequence model

Pathway: 2-deoxy-D-ribose 1-phosphate degradation (carbohydrate degradation) in Yersinia pestis bv. Antiqua (strain Antiqua).
